Pathway: glycogen biosynthesis
Organism: Cupriavidus necator (strain ATCC 17699 / DSM 428 / KCTC 22496 / NCIMB 10442 / H16 / Stanier 337) (Ralstonia eutropha)

Class: Glycan biosynthesis

Member: 1,4-alpha-glucan branching enzyme GlgB, gene glgB (H16_B1559), UniProt Q0K0X8, EC 2.4.1.18
  Transfers a segment of a (1->4)-alpha-D-glucan chain to a primary hydroxy group in a similar glucan chain.
  Function: Catalyzes the formation of the alpha-1,6-glucosidic linkages in glycogen by scission of a 1,4-alpha-linked oligosaccharide from growing alpha-1,4-glucan chains and the subsequent attachment of the oligosaccharide to the alpha-1,6 position.
  Evidence for the pathway: by sequence model
